Pathway figure: Myeloid dysregulation and therapeutic intervention in COVID-19
Paper: Myeloid dysregulation and therapeutic intervention in COVID-19. Runxia Gu, et al. Semin Immunol. 2021 Jun;55:101524-101524. PMC8576142, F3
Candidate Homo sapiens genes, from OCR of the figure and alias matching: MYD88, CCL3, CCL2
Candidate Mus musculus genes, from OCR of the figure and alias matching: Tlr8, Tlr7, Myd88, Tlr4, Ccl3, Cxcl10, Ccl2

Caption: Potential immunotherapies for COVID-19 by targeting various pathways in dysregulated myeloid cells to restore immune homeostasis. These immunotherapies may include: 1) blocking spike-myeloid receptor interaction; 2) inhibiting TLR signaling pathways; 3) engaging Siglec-10/G by CD24-Fc fusion protein or exosome to suppress DAMP signaling; 4) blocking JAK signaling pathway; 5) enhancing RIG-I or STING mediated production of IFNs; and 6) blocking myeloid cell-released proinflammatory cytokines, chemokines, and DAMPs.
